Reaction: H2O + O2 + Spermine <-> Unknown + NH3 + H2O2 (SABIO-RK)
MetaNetX Reaction: MNXR133295

Lathyrus cicera: diamine oxidase (EC 1.4.3.22). Source: Inactivation of copper-containing amine oxidases by turnover products (PMID 14686927).
  Spermine + H2O + O2 => H2O2 + Unknown + NH3; rate law Michaelis-Menten; pH 7.2, 25 °C; kcat/Km(Spermine) 4.5e+04 M^-1 s^-1, kcat 28.3 s^-1